MIR100 (microRNA 100)
Signalling relations curated in SPIKE. Organism: Homo sapiens.

Downstream: MIR100 inhibits (-) RPTOR. Luciferase activity assay [Doghman 2010, PMID 20484036]
Downstream: MIR100 inhibits (-) MTOR. Luciferase activity assay [Doghman 2010, PMID 20484036]
Downstream: MIR100 inhibits (-) PLK1. Luciferase activity assay [Shi 2010, PMID 19739117]
Downstream: MIR100 inhibits (-) FGFR3. Luciferase activity assay [Catto 2009, PMID 19843843]
Downstream: MIR100 inhibits (-) IGF1R. Luciferase activity assay [Doghman 2010, PMID 20484036]